Regulated operon: yhjD
Organism: Bacillus subtilis 168
Source: DBTBS 4.1

Genes
Genes Synonyms Direction Genome position Function COG ID
yhjD
- 1121036..1121398

 

Operon evidence: Genome analysis
Reference:

Promoters

Binding factor Regulation Location Absolute position Binding seq.(cis-element) Experimental evidence
LexA Negative ND 1121414..1121437 CAAATAGAACAAACGTTCCCTTAG Au N, et al. (2005): GS AR DB

Terminator

No Data
